Candidate Homo sapiens genes, from OCR of the figure and alias matching: MAL, DIP, KL

Caption: HD96-1 differential genes and differential metabolites co-enrich starch and sucrose metabolic pathways under salt stress
Paper: Integrative analysis of transcriptome and metabolome reveal molecular mechanism of tolerance to salt stress in rice. Rui Deng, et al. BMC Plant Biol. 2025;25(NA). PMC11909974, F10
Pathway figure: Integrative analysis of transcriptome and metabolome reveal molecular mechanism of tolerance to salt stress in rice
